ciproxifan
Type: synthetic organic

Targets:
1. H1 receptor [HRH1] (antagonist; pKi 5.0; human; PMID 26084539)
2. H2 receptor [HRH2] (antagonist; pKi 5.0; human; PMID 26084539)
3. H3 receptor [Hrh3] (antagonist; pKi 8.4-9.3; rat; PMID 12606603, 15294456, 11162480, 11090094, 12393057)
4. H3 receptor [HRH3] (antagonist, selective; pKi 6.7-7.3; human; PMID 12606603, 15294456, 11284713, 11090094, 12393057, 26084539)
5. H3 receptor [Hrh3] (antagonist; pKi 9.1-9.4; mouse; PMID 15341517)
6. H4 receptor [HRH4] (antagonist; pKi 5.7; human; PMID 12606603, 15294456, 26084539)